MNXR195151: laccase

Reaction: Oxidized pyrogallol (MNXM1137474) + 2 H2O (WATER) = 1,2,3-trihydroxybenzene (MNXM1775) + O2 (MNXM735438)
Not balanced or not checked.
Compounds:
- Oxidized pyrogallol (MNXM1137474; sabiorkM:32133)
- H2O (WATER; mnx:WATER), H2O, charge 0, SMILES [H]O[H]
- 1,2,3-trihydroxybenzene (MNXM1775; chebi:16164), C6H6O3, charge 0, SMILES OC1=CC=CC(O)=C1O
- O2 (MNXM735438; chebi:15379), O2, charge 0, SMILES O=O
EC numbers: 1.10.3.2 (laccase)

The same reaction in each source database:
- SABIO-RK 15765: O2 + 1,2,3-Trihydroxybenzene = 2 H2O + Oxidized pyrogallol
